chenodeoxycholate + NAD(+) = 7-oxolithocholate + NADH + H(+)
Rhea reaction RHEA:42036

Participants:
- chenodeoxycholate: CHEBI:36234; formula C24H39O4, charge -1; SMILES C[C@H](CCC(=O)[O-])[C@H]1CC[C@H]2[C@@H]3[C@H](O)C[C@@H]4C[C@H](O)CC[C@]4(C)[C@H]3CC[C@]12C
- NAD(+) [NAD(1−)]: CHEBI:57540; formula C21H26N7O14P2, charge -1; SMILES NC(=O)c1ccc[n+]([C@@H]2O[C@H](COP(=O)([O-])OP(=O)([O-])OC[C@H]3O[C@@H](n4cnc5c(N)ncnc54)[C@H](O)[C@@H]3O)[C@@H](O)[C@H]2O)c1
- 7-oxolithocholate: CHEBI:78605; formula C24H37O4, charge -1; SMILES C[C@H](CCC(=O)[O-])[C@H]1CC[C@H]2[C@@H]3C(=O)C[C@@H]4C[C@H](O)CC[C@]4(C)[C@H]3CC[C@]12C
- NADH [NADH(2−)]: CHEBI:57945; formula C21H27N7O14P2, charge -2; SMILES NC(=O)C1=CN([C@@H]2O[C@H](COP(=O)([O-])OP(=O)([O-])OC[C@H]3O[C@@H](n4cnc5c(N)ncnc54)[C@H](O)[C@@H]3O)[C@@H](O)[C@H]2O)C=CC1
- H(+) [hydron]: CHEBI:15378; formula H, charge 1; SMILES [H+]
Reaction SMILES (left to right): [H][C@@]12C[C@H](O)CC[C@]1(C)[C@@]1([H])CC[C@@]3(C)[C@@]([H])(CC[C@]3([H])[C@H](C)CCC(=O)[O-])[C@]1([H])[C@H](O)C2.NC(=O)C1=CC=C[N+]([C@@H]2O[C@H](COP(=O)([O-])OP(=O)([O-])OC[C@H]3O[C@@H](N4C=NC5=C4N=CN=C5N)[C@H](O)[C@@H]3O)[C@@H](O)[C@H]2O)=C1>>[H][C@]12CC(=O)[C@]3([H])[C@]([H])(CC[C@@]4(C)[C@@]3([H])CC[C@]4([H])[C@H](C)CCC(=O)[O-])[C@@]1(C)CC[C@@H](O)C2.NC(=O)C1=CN([C@@H]2O[C@H](COP(=O)([O-])OP(=O)([O-])OC[C@H]3O[C@@H](N4C=NC5=C4N=CN=C5N)[C@H](O)[C@@H]3O)[C@@H](O)[C@H]2O)C=CC1.[H+]
Status: approved, chemically balanced.
Gene Ontology function: GO:0106281 chenodeoxycholate 7-alpha-dehydrogenase (NAD+) activity

Enzymes curated in Swiss-Prot (7 proteins, 7 organisms):
- Bacteroides fragilis (strain ATCC 25285 / DSM 2151 / CCUG 4856 / JCM 11019 / LMG 10263 / NCTC 9343 / Onslow / VPI 2553 / EN-2): hdhA, 7alpha-hydroxysteroid dehydrogenase (Q5LA59; physiological direction left-to-right; experimental; PMID:14756531)
- Escherichia coli (strain K12): hdhA, 7alpha-hydroxysteroid dehydrogenase (P0AET8; physiological direction left-to-right; experimental; PMID:2007545)
- Homo sapiens (Human): HSD17B10, 3-hydroxyacyl-CoA dehydrogenase type-2 (Q99714; physiological direction left-to-right; experimental; PMID:12917011)
- Bos taurus (Bovine): HSD17B10, 3-hydroxyacyl-CoA dehydrogenase type-2 (O02691; physiological direction left-to-right; by similarity)
- Escherichia coli O157:H7: hdhA, 7alpha-hydroxysteroid dehydrogenase (P0AET9; physiological direction left-to-right; by similarity)
- Mus musculus (Mouse): Hsd17b10, 3-hydroxyacyl-CoA dehydrogenase type-2 (O08756; physiological direction left-to-right; by similarity)
- Rattus norvegicus (Rat): Hsd17b10, 3-hydroxyacyl-CoA dehydrogenase type-2 (O70351; physiological direction left-to-right; by similarity)

Literature: PMID:14756531, PMID:12917011, PMID:2007545
